cirazoline
organism not stated, Comparative Toxicogenomics Database, MeSH C014282

Interactions in context:
- cirazoline binds to and results in increased activity of ADRA1A protein (PMID 1685570)
